Reaction: Aspartyl-Methionyl-Aspartate (MNXM744655) [side 1] = Aspartyl-Methionyl-Aspartate (MNXM744655) [side 2]
Mass and charge balanced. Transport between compartments.
Compounds:
- Aspartyl-Methionyl-Aspartate (MNXM744655; biggM:aspmetasp), C13H19N3O8S, charge -2, SMILES CSCC[C@H](NC(=O)[C@H](N)CC(=O)[O-])C(=O)N[C@H](CC(=O)[O-])C(=O)O

The same reaction in each source database:
- BiGG: Aspartyl-Methionyl-Aspartate [model boundary] = Aspartyl-Methionyl-Aspartate [extracellular]

Names: Exchange of AspMetAsp

Source identifiers: BiGG EX_aspmetasp_e
MetaNetX MNXR156721
